Pathway: L-tryptophan biosynthesis
Organism: Microcystis aeruginosa (strain NIES-843 / IAM M-2473)

Class: Amino-acid biosynthesis

Sub-pathway: L-tryptophan from chorismate
Step 3 of 5: N-(5'-phosphoribosyl)anthranilate isomerase, gene trpF (MAE_36020), UniProt B0JNJ4, EC 5.3.1.24
  N-(5-phospho-beta-D-ribosyl)anthranilate = 1-(2-carboxyphenylamino)-1-deoxy-D-ribulose 5-phosphate [RHEA:21540]
  Evidence for the pathway: by sequence model
Step 4 of 5: Indole-3-glycerol phosphate synthase, gene trpC (MAE_45030), UniProt B0JTM2, EC 4.1.1.48
  1-(2-carboxyphenylamino)-1-deoxy-D-ribulose 5-phosphate + H(+) = (1S,2R)-1-C-(indol-3-yl)glycerol 3-phosphate + CO2 + H2O [RHEA:23476]
  Evidence for the pathway: by sequence model
Step 5 of 5: Tryptophan synthase alpha chain, gene trpA (MAE_20980), UniProt B0JXU3, EC 4.2.1.20
  (1S,2R)-1-C-(indol-3-yl)glycerol 3-phosphate + L-serine = D-glyceraldehyde 3-phosphate + L-tryptophan + H2O [RHEA:10532]
  Function: The alpha subunit is responsible for the aldol cleavage of indoleglycerol phosphate to indole and glyceraldehyde 3-phosphate.
  Evidence for the pathway: by sequence model
